Pathway: protoporphyrin-IX biosynthesis
Organism: Yarrowia lipolytica (strain CLIB 122 / E 150) (Yeast) (Candida lipolytica)

Class: Porphyrin-containing compound metabolism

Sub-pathway: 5-aminolevulinate from glycine
Step 1 of 1: 5-aminolevulinate synthase, mitochondrial, gene HEM1 (YALI0C06083g), UniProt Q6CCW0, EC 2.3.1.37
  succinyl-CoA + glycine + H(+) = 5-aminolevulinate + CO2 + CoA [RHEA:12921]
  Cofactors: pyridoxal 5'-phosphate
  Location: Mitochondrion matrix
  Evidence for the pathway: by similarity

Sub-pathway: coproporphyrinogen-III from 5-aminolevulinate
Step 2 of 4: Porphobilinogen deaminase, gene HEM3 (YALI0F26609g), UniProt Q6C097, EC 2.5.1.61
  4 porphobilinogen + H2O = hydroxymethylbilane + 4 NH4(+) [RHEA:13185]
  Cofactors: dipyrromethane
